Reaction catalysed:
- a C2-C8-saturated long-chain fatty acyl-[ACP] + 2 reduced [flavodoxin] + 3 O2 = 6-carboxyhexanoyl-[ACP] + a fatty aldehyde + 2 oxidized [flavodoxin] + 3 H2O + 3 H(+)
Rhea reactions: a C2-C8-saturated long-chain fatty acyl-[ACP] + 2 reduced [flavodoxin] + 3 O2 = 6-carboxyhexanoyl-[ACP] + a fatty aldehyde + 2 oxidized [flavodoxin] + 3 H2O + 3 H(+) (RHEA:52852)
Cofactors recorded on its proteins: heme (1)
Pathways recorded on its proteins:
- Cofactor biosynthesis; biotin biosynthesis (1)

Swiss-Prot proteins (1 in 1 organisms):
- Bacillus subtilis (strain 168): bioI (P53554)

This is EC 1.14.14.46, pimeloyl-[acyl-carrier protein] synthase.
Other names: CYP107H1
Class: Oxidoreductases (EC 1.-.-.-) > Acting on paired donors, with incorporation or reduction of molecular oxygen. The oxygen incorporated need not be derived from O2 (EC 1.14.-.-) > With reduced flavin or flavoprotein as one donor, and incorporation of one atom of oxygen (EC 1.14.14.-)
Comments:
- Catalyzes an oxidative C-C bond cleavage of long-chain acyl-[acyl-carrier protein]s of various lengths to generate pimeloyl-[acyl-carrier protein], an intermediate in the biosynthesis of biotin.
- The preferred substrate of the enzyme from the bacterium Bacillus subtilis is palmitoyl-[acyl-carrier protein] which then gives heptanal as the alkanal.
- The mechanism is similar to EC 1.14.15.6, followed by a hydroxylation step, which may occur spontaneously.
- Formerly EC 1.14.15.12.
